Causal activity model. Organism: Homo sapiens.

1. nuclear receptor activity, enabled by PGR [PMID 10757795, PMID 9620806]
   occurs in: chromatin [PMID 37478846]
   part of: progesterone receptor signaling pathway [PMID 10757795, PMID 9620806]
   small-molecule activator (+): progesterone
   directly positively regulates (+) step 2 (NCOA1 transcription coactivator activity) [PMID 10757795, PMID 9620806]

2. transcription coactivator activity, enabled by NCOA1 [PMID 15919756]
   occurs in: chromatin [PMID 15831516]
   part of: progesterone receptor signaling pathway [PMID 10757795]

Gene products: NCOA1, PGR

Model: Progesterone binds and activates PGR nuclear receptor (human).